EC 1.1.1.300: NADP-retinol dehydrogenase (BRENDA) (part 3 of 4)
Reaction: retinol + NADP+ = retinal + NADPH + H+
Function in Mus musculus: malfunction (mutagenesis and targeted gene knockout studies in mice confirm that a functional RDH10 is critical for survival until embryonic day 11.5 (E11.5), as Rdh10-/- embryos can be rescued by maternal supplementation of retinaldehyde from E7.5 to E11.5. Genetic disruption of murine Rdh10 gene results in a marked reduction in retinoic acid (RA) synthesis that leads to numerous developmental abnormalities. RDH10-deficient embryos display defects in axial extension and embryonic turning, abnormal hindbrain and craniofacial patterning, agenesis of posterior pharyngeal arches, perturbed somitogenesis, hypoplastic forelimb buds, and abnormal organogenesis of multiple systems, including heart and vasculature, lungs, and gastrointestinal tract. Embryos carrying a targeted knockout of Rdh10 died by E12.5, while embryos carrying various mutant alleles survived until E13.5-E15.5, or until late gestation. Testicular cell-specific conditional knockout of Rdh10 shows that deficiency of RDH10 in both Sertoli and germ cells completely impairs testicular RA signaling in juvenile animals. Spermatogenesis progressively recovers in adult Rdh10 conditional knockout mice, suggesting that RDH10 is not essential for adult spermatogenesis. In mice, targeted knockout of Dhrs3 results in an about 30% increase in RA levels, reduction in the levels of retinol and retinyl esters, and embryonic lethality late in gestation) [Belyaeva 2019]; metabolism (the enzyme is involved in retinoic acid biosynthesis, overview. Retinoic acid (RA)-mediated transcriptional feedback loops upregulate the expression of the reductive enzyme DHRS3 and downregulate the expression of the oxidative enzyme RDHE2 in response to an increase in retinoic acid levels. Members of two families of SDRs are involved in the regulation of RA homeostasis, SDR16C and SDR7C. Regulation of the flux from retinol to retinaldehyde) [Belyaeva 2019]; physiological function (the enzyme is involved in retinoic acid biosynthesis, overview. The NAD(H)-dependent oxidoreductases usually function in the oxidative direction in intact cells, whereas the NADP(H)-dependent enzyme function in the reductive direction. RDH10 acts as a high-affinity retinol dehydrogenase with a preference for NAD+ as cofactor. DHRS3 acts as an NADP(H)-dependent retinaldehyde reductase) [Belyaeva 2019]; malfunction fetal mouth movement defects are correlated with cleft palate, cleft palate in retinoid deficiency results from a lack of fetal mouth movement. Mouse embryos deficient in retinoic acid (RA) have mispatterned pharyngeal nerves and skeletal elements that block spontaneous fetal mouth movement in utero. Embryos with deficient retinoid signaling are generated by stagespecific inactivation of retinol dehydrogenase 10 (Rdh10), a gene crucial for the production of RA during embryogenesis. Rdh10+ denotes the wild-type allele, Rdh10delta denotes a targeted knockout null allele with exon 2 deleted, and Rdh10flox is a floxed allele in which exon 2 is excised upon exposure to Cre recombinase thereby converting to Rdh10delta. Disruption of RA production at different embryonic stages can produce a variety of phenotypes, analysis of palate morphology in Rdh10flox/+ control and Rdh10delta/flox mutant embryos, overview [Friedl 2019]
Function in Mus musculus: physiological function enzyme retinol dehydrogenase 10 (Rdh10) is crucial for the production of retinoic acid (RA) during embryogenesis, its function is necessary for spontaneous fetal mouth movement that facilitates palate shelf elevation. Proper retinoid signaling and pharyngeal patterning are crucial for the fetal mouth movement needed for palate formation. Vitamin A metabolism and RA production are essential for viability in the early organogenesis stages of development [Friedl 2019]; malfunction (Rdh8-/- Rdh12-/- double knockout mice show that Rdh8 accounts for 70% of all-trans RDH activity. Rdh12-/- mice display normal retinal morphology at 6 weeks of age. There is no significant difference in rhodopsin levels, indicating efficient regeneration of the chromophore. No difference in all-trans RDH activity in dissected retinae or isolated rod outer segments (ROS) between wild-type and Rdh12-/- mice is observed, suggesting that other enzymes may be compensating for the loss of Rdh12 activity. Knockout mice do show a delayed dark adaptation and accumulation of all-trans retinal after bleaching, indicating an important role of RDH12 under conditions of excess illumination. Retinal homogenates show decreased all-trans retinal reduction, and increased A2E levels. Rdh8-/- Rdh12-/- double knockouts also show mild light-dependent retinal degeneration, with delayed dark adaptation and reduced all-trans RDH activity with a build-up of all-trans retinal, a subsequent accumulation of toxic A2E is observed. Double knockout mice regenerate the visual pigment in vivo and triple knockout Rdh8-/- Rdh12-/- Rdh5-/- mice also have the ability to regenerate 11-cis retinal) [Sarkar 2019]; physiological function (all-trans retinal in mouse photoreceptors is reduced predominantly by Rdh8 and Rdh12. Rdh8 and Rdh12 were responsible for over 98% of all-trans RDH activity, withRdh8 accounts for 70% of all-trans RDH activity. The majority of all-trans retinal is reduced by Rdh8 in the outer segments, but some all-trans retinal can leak into the inner segments, where it is reduced by Rdh12. The role of RDH12 in the visual cycle is minimal, but possibly plays a protective role in the clearance of alltrans retinal in periods of intense illumination. Another possible role of RDH12 is protection against toxic lipid peroxidation products, like nonanal and 4-HNE, produced from the oxidative attack of polyunsaturated fatty acids in lipid membranes. A buildup of either all-trans retinal or lipid peroxidation products is damaging to photoreceptors. All-trans retinal accumulation leads to the production of toxic N-retinylidene-N-retinylethanolamine (A2E), and lipid peroxidation products are inherently toxic. RDH12 appears to have two possible roles. RDHs do not appear to be necessary for the regeneration of the visual pigment in mice, but are needed for clearance of all-trans retinal in periods of excess illumination. It is possible that murine RDHs compensate for each other) [Sarkar 2019]
Function in Mus musculus: malfunction (cyclic-light-reared Rdh8-/- knockout mice show elevated levels of all-trans retinal, contributing to RPE lipofuscin formation and accumulation. Lipofuscin accumulates in the retinal pigment epithelium (RPE) of Rdh8-/- mice) [Boyer 2021]; physiological function (bis-retinoids are a major component of lipofuscin that accumulates in the retinal pigment epithelium (RPE) in aging and age-related macular degeneration (AMD). Bis-retinoids are known to originate from retinaldehydes required for the light response of photoreceptor cells, relative contributions of the chromophore, 11-cis retinal, and photoisomerization product, all-trans retinal, are analyzed, overview. In photoreceptor outer segments, all-trans retinal, but not 11-cis retinal, is reduced by retinol dehydrogenase 8 (RDH8). The reductase activity of RDH8 keeps in check the generation of bis-retinoids from all-trans retinal released by photoactivated rhodopsin. There is no significant increase in lipofuscin precursor fluorescence in wild-type mouse rods following light) [Boyer 2021]; evolution (retinol dehydrogenase 11 (RDH11) is a member of the short-chain dehydrogenase/reductase (SDR) superfamily of proteins. A mild reduction in retinoic acid signaling is observed in RDH11-null testis) [Belyaeva 2018]; evolution (RDH11 is co-expressed with BCO1 in several mouse tissues, and the retinaldehyde reductase activity of RDH11 is conserved in the mouse enzyme) [Belyaeva 2018]; malfunction (microsomes isolated from the testes and livers of Rdh11-/- mice fed a regular diet exhibit a 3 and 1.7fold lower rate of all-trans-retinaldehyde conversion to all-trans-retinol, respectively, than the microsomes of wild-type littermates. Testes and livers of Rdh11-/- mice fed a vitamin A-deficient diet have about 35% lower levels of all-trans-retinol than those of wild-type mice. Oxidative NAD+-dependent retinol dehydrogenase activity is not affected by inactivation of the rdh11 gene, while similarly to testis microsomes, liver microsomes lacking RDH11 show a lower rate (1.7fold) of retinaldehyde reduction. In lungs and intestines, the microsomal retinaldehyde reductase activities are comparable between RDH11-null mice and their wild-type littermates) [Belyaeva 2018]; malfunction (microsomes isolated from the testes and livers of Rdh11-/- mice fed a regular diet exhibited a 3 and 1.7fold lower rate of all-trans-retinaldehyde conversion to all-trans-retinol, respectively, than the microsomes of wild-type littermates. Testes and livers of Rdh11-/- mice fed a vitamin A-deficient diet have about 35% lower levels of all-trans-retinol than those of wild-type mice the conversion of beta-carotene to retinol via retinaldehyde as an intermediate appeared to be impaired in the testes of Rdh11-/-/retinol-binding protein 4-/- (Rbp4-/-) mice, which lack circulating holo RBP4 and rely on dietary supplementation with beta-carotene for maintenance of their retinoid stores. Overnight starvation results in a decrease in the amount of RDH11 in livers of fasted mice. Gene expression pattern indicates a mild reduction in retinoic acid signaling in RDH11-null testis. The oxidative NAD+-dependent retinol dehydrogenase activity is not affected by inactivation of the Rdh11 gene. The conversion of retinaldehyde to retinol in whole mouse embryonic fibroblasts (MEFs) lacking RDH11 occurs at a slower rate than in wild-type MEFs) [Belyaeva 2018]
Function in Mus musculus: metabolism (retinaldehyde can be produced in the cells by the oxidation of retinol or by the cleavage of beta-carotene at its central double bond (15,15') catalyzed by cytosolic BCO1. In rodents, cleavage of beta-carotene to retinaldehyde with subsequent conversion of retinaldehyde to retinol occurs mainly in the small intestine. RDH11 is essential for the maintenance of retinol levels in testis of mice on beta-carotene diet) [Belyaeva 2018]; physiological function (retinol dehydrogenase 11 (RDH11) is a microsomal short-chain dehydrogenase/reductase that recognizes all-trans- and cis-retinoids as substrates and prefers NADPH as a cofactor. RDH11 contributes to the oxidation of 11-cis-retinol to 11-cis-retinaldehyde during the visual cycle in the eye's retinal pigment epithelium. The intestinal microsomes produce two products within the short 15-min incubations with retinaldehyde: retinol and retinyl esters. This suggests that, in the intestinal microsomes, the retinaldehyde reductase activity is coordinated with the retinol esterifying activity, possibly to ensure a highly efficient processing of retinaldehyde into retinyl esters for packaging into chylomicrons. RDH11 is essential for the maintenance of retinol levels in testis of mice on beta-carotene diet, and RDH11 is essential for the maintenance of retinol levels in liver and testis of mice during dietary vitamin A deficiency) [Belyaeva 2018]; physiological function (RDH11 contributes to the oxidation of 11-cis-retinol to 11-cis-retinaldehyde during the visual cycle in the eye's retinal pigment epithelium. In mouse testis and liver, RDH11 functions as an all-trans-retinaldehyde reductase essential for the maintenance of physiological levels of all-trans-retinol under reduced vitamin A availability. RDH11 is essential for the maintenance of retinol levels in testis of mice on beta-carotene diet) [Belyaeva 2018]; malfunction (mice lacking RDH10 either in cone photoreceptors, Müller cells, or the entire retina show normal cone photoresponses in all RDH10-deficient mouse lines. Their cone-driven dark adaptation both in vivo and in isolated retina is unaffected, indicating that RDH10 is not required for the function of the retina visual cycle. In transgenic mice overexpressing RDH10 ectopically in rod cells, rod dark adaptation is unaffected and transgenic rods are unable to use cis-retinol for pigment regeneration) [Xue 2017]; malfunction (RDH10 is not required for the function of the retina visual cycle. Transgenic mice expressing RDH10 ectopically in rod cells show, that rod dark adaptation is unaffected by the expression of RDH10 and transgenic rods are unable to use cis-retinol for pigment regeneration. Lack of phenotype of mice lacking RDH10 in the entire retina) [Xue 2017]
Function in Mus musculus: physiological function (pigment regeneration is critical for the function of cone photoreceptors in bright and rapidly-changing light conditions. This process is facilitated by the recently-characterized retina visual cycle, in which Müller cells recycle spent all-trans-retinol visual chromophore back to 11-cis-retinol. This 11-cis-retinol is oxidized selectively in cones to the 11-cis-retinal used for pigment regeneration. Retinol dehydrogenase 10 (RDH10) is responsible for the oxidation of 11-cis-retinol in the cone visual cycle, but RDH10 is not the dominant retina 11-cis-RDH, overview. Cone RDH10 is not required for normal cone dark adaptation) [Xue 2017]; physiological function (cone-specific 11-cis-RDH is likely to be important in regulating access to the retina visual cycle. Retinol dehydrogenase 10, RDH10 (UniProt ID Q8VCH7), is not the dominant retina 11-cis-RDH. Cone RDH10 is not required for the normal function of dark-adapted cones and for normal cone dark adaptation, as well as for the retina visual cycle) [Xue 2017]; malfunction (isolated retinas from Rgr+/+ and Rgr-/- mice are exposed to continuous light, and cone photoresponses are recorded. Cones in Rgr-/- retinas lose sensitivity at a significantly faster rate than cones in Rgr+/+ retinas. A similar effect is seen in Rgr+/+ retinas following treatment with alpha-aminoadipic acid. These results indicate that maintenance and recovery of cone sensitivity in isolated mouse retinas requires a light-driven visual cycle that depends on RGR opsin. Thus, ciliary photoreceptors of vertebrates, like the rhabdomeric photoreceptors of invertebrates, can use light itself to regenerate visual pigment) [Morshedian 2019]; physiological function (the retinal RPE G-protein-coupled receptor, RGR opsin, and retinol dehydrogenase-10 (Rdh10) convert all-trans-retinol to 11-cis-retinol during exposure to visible light. RGR opsin is a non-visual opsin in intracellular membranes of RPE and Müller cells. The interaction between RGR and Rdh10 is specific. RGR opsin is a critical component of the Müller-cell visual cycle, and that regeneration of cone visual pigment can be driven by light, role of RGR opsin in the regeneration of cone visual pigment. Cones are responsible for vision in bright light and operate at high rates of opsin photoisomerization. Recovery of cone sensitivity is shown to be limited by chromophore supply. Only 11-cis-retinal (11cRAL) can regenerate bleached opsin. Coupled photoisomerization and oxidoreduction of vitamin A by RGR opsin and Rdh10, overview) [Morshedian 2019]
Expression in Mus musculus: down-regulated (oral gavage with glucose or injection with insulin decreases Rdh10 mRNA 50% or greater in mouse liver) [Obrochta 2015]
Localisation in Mus musculus: photoreceptor outer segment (rod) [Maeda 2005]; endoplasmic reticulum [Keller 2007]; peroxisome [Lei 2003]; microsome [Marchette 2010, Belyaeva 2018, Morshedian 2019]; photoreceptor inner segment [Chen 2012]; lipid droplet [Jiang 2013]; mitochondrial membrane [Jiang 2013]
Source tissue in Mus musculus: photoreceptor cell [Maeda 2005]; eye [Kasus-Jacobi 2005, Wang 2012, Kolesnikov 2015, Belyaeva 2018, Xue 2017, Morshedian 2019]; photoreceptor (inner segment) [Kasus-Jacobi 2005]; retinal pigment epithelium (in vivo) [Kasus-Jacobi 2005]; photoreceptor [Maeda 2006]; retina (level of isoform Rdh11 is low and remarkably constant during development and oxidative stress. Rdh12 expression starts at postnatal day 7 and increases until postnatal day 30 to approximately sevenfold higher than Rdh11. Oxidative stress induced by exposure to constant bright light leads to a rapid and significant decrease of Rdh12 protein) [Kanan 2008]; retina (RDH12 expression starts at postnatal day and increases until postnatal day 30. Oxidative stress induced by exposure to constant bright light leads to a rapid and significant decrease of RDH12 protein) [Kanan 2008]; retina (the RDH11 level is low and remarkably constant during development and oxidative stress) [Kanan 2008]; retina [Maeda 2007, Marchette 2010, Chen 2012, Wang 2012, Kolesnikov 2015, Boyer 2021, Belyaeva 2018, Xue 2017, Morshedian 2019]; brain (low mRNA expression) [Lei 2003]; embryo (RRD mRNA expression is initiated on embryo day 7) [Lei 2003]; heart (high mRNA expression) [Lei 2003]; kidney (high mRNA expression) [Lei 2003]; liver (high mRNA expression) [Lei 2003]; lung (low mRNA expression) [Lei 2003]; spleen (low mRNA expression) [Lei 2003]; retina (expression in inner segments, cell bodies and synaptic termini of photoreceptors) [Marchette 2010]; eye (RDH12 localizes to photoreceptor inner segments) [Chen 2012]; endoderm [Arregi 2016]; pancreas [Arregi 2016]; cone cell [Kolesnikov 2015]; rod cell [Kolesnikov 2015]; embryo at different stages [Friedl 2019]; palate [Friedl 2019]; eye (rod outer segment) [Boyer 2021]; retinal pigment epithelium [Boyer 2021, Belyaeva 2018]; embryonic fibroblast (MEF) [Belyaeva 2018]; epithelium [Belyaeva 2018]; hepatic stellate cell (quantitative PCR enzyme expression analysis) [Belyaeva 2018]; hepatocyte [Belyaeva 2018]; hepatocyte (primary, quantitative PCR enzyme expression analysis) [Belyaeva 2018]; hepatoma cell (reduced RDH11 expression level compared to hepatocytes) [Belyaeva 2018]; intestine [Belyaeva 2018]; intestine (low level expression) [Belyaeva 2018]; liver [Belyaeva 2018]; liver (low level expression. No differences are observed in the microsomal retinaldehyde reductase activities from livers of male versus female mice) [Belyaeva 2018]; lung [Belyaeva 2018]
Source tissue in Mus musculus: lung (moderate level expression) [Belyaeva 2018]; RDH11 protein is most abundant in testis microsomes, with lower levels detectable in microsomes from liver, lung, and intestine. The rate of retinaldehyde reduction to retinol by the microsomes isolated from RDH11-null testis is 3fold lower compared with wild-type testis microsomes. Similarly to testis microsomes, liver microsomes lacking RDH11 show a lower rate (1.7fold) of retinaldehyde reduction. No differences are observed in the microsomal retinaldehyde reductase activities from livers of male versus female mice [Belyaeva 2018]; testis [Belyaeva 2018]; testis (high level expression) [Belyaeva 2018]; Mueller cell [Xue 2017, Morshedian 2019]; Mueller cell (the enzyme is expressed abundantly in Mueller cells) [Xue 2017]; retina (RDH10 is upregulated in rod/cone hybrid retinas) [Xue 2017]; retinal cone [Xue 2017]
Variants in Mus musculus: T49M (inactive. Mutation is associated with Lebr congenital amaurosis. Mutant is not able to detoxify 4-hydroxynonenal in cells) [Marchette 2010]; generation of Rdh13 knockout mice. No obvious difference in phenotype or function between Rdh13 knockout and wild-type mice. But in Rdh13-/- mice subjected to intense light exposure, the photoreceptor outer-plus-inner-segment and outer nuclear layer are dramatically shorter, and the amplitudes of a- and b-waves under scotopic conditions are significantly attenuated. Increased expression levels of CytC, CytC-responsive apoptosis proteinase activating factor-1 and caspases 3, and other mitochondria apoptosis-related genes, e.g. nuclear factor-kappa B P65 and B-cell lymphoma 2-associated X protein, are observed in Rdh13-/- mice [Wang 2012]; generation of embryonic stage-specific inactivation of retinol dehydrogenase 10 (Rdh10). Stage-specific inactivation of retinol metabolism in Rdh10delta/flox mutant embryos serves as a model for vitamin A/retinoid-deficient cleft palate. Conditional inactivation of Rdh10 causes cleft palate. Nuclear fluorescence imaging of Rdh10flox + control and Rdh10delta/flox mutant embryos at E16.5 reveals complete cleft of the secondary palate in 36% of mutant embryos. For insight into the tissue architecture in cleft palates of Rdh10delta/flox mutant embryos, hematoxylin and eosin staining of paraffin sections is performed. At E13.5, the palate shelf morphology of Rdh10delta/flox mutant embryos resembled that of Rdh10flox/+ control littermates, with palate shelves aligned vertically on either side of the tongue. Using the ubiquitously expressed Cre-ERT2, the genotype of embryos with a floxed allele changes following administration of tamoxifen. Embryos with a pre-tamoxifen genotype of Rdh10flox/+ become Rdh10delta/+ post-tamoxifen. Embryos with a pretamoxifen genotype of Rdh10delta/flox or Rdh10flox/flox become Rdh10delta/delta post-tamoxifen treatment. Cleft palate was not observed in any Rdh10flox/+ control embryos. Rdh10delta/flox mutants have abnormally positioned tongues that obstruct palate shelf elevation, mutant morphologies, overview. No defect in the intrinsic tongue muscles is detected in mutant embryos relative to control littermates. The morphogenesis of tongue musculature is grossly normal in retinoid-deficient embryos, suggesting the abnormal tongue shape does not result from aberrant muscle morphogenesis. Spontaneous fetal mouth movement in utero is restricted in Rdh10delta/flox mutant embryos. Rdh10delta/flox mutant embryos have defects in motor nerves of the posterior pharyngeal arches. Retinoid-deficient embryos develop defects in the pharyngeal skeleton. Retinoid-deficient embryos develop defects in the pharyngeal skeleton [Friedl 2019]
Variants in Mus musculus: generation of Rdh8-/- Rdh12-/- double knockout mice. The Rdh12-/- mouse model is generated by replacement of exons 1-3 of the Rdh12 gene with a neomycin cassette. Rdh12-/- mice display normal retinal morphology at 6 weeks of age. There is no significant difference in rhodopsin levels, indicating efficient regeneration of the chromophore. No difference in all-trans RDH activity in dissected retinae or isolated rod outer segments (ROS) between wild-type and Rdh12-/- mice is observed [Sarkar 2019]; generation of enzyme Rdh8-/- knockout mice. Cyclic-light-reared Rdh8-/- mice accumulates A2E and RPE lipofuscin approximately 1.5times and approximately 2times faster, respectively, than dark-reared mice. Moving Rdh8-/- mice from cyclic-light to darkness results in bis-retinoid A2E levels less than expected to have accumulated before the move. A2E levels are significantly higher in cyclic-light compared to dark-reared animals at 2, 3, and 6 months of age. In Rdh8-/- mice, the potential contribution of elevated all-trans-retinal to bis-retinoid formation can be maximized [Boyer 2021]; generation of RDH11 knockout (KO) mice, phenotypes, overview [Belyaeva 2018]; generation of enzyme knockout Rdh11-/- mice [Belyaeva 2018]; RDH10 enzyme knockout and overexpression in retina cell. Rdh10 mRNA levels are substantially reduced in retinas obtained from Pdgfra-Cre Rdh10flox/flox mice through a knockout in Müller cells. Similarly, the expression of Rdh10 is also dramatically reduced in Six3-Cre Rdh10flox/flox retinas, demonstrating its suppression in the entire retina. In contrast, Rdh10 mRNA levels are notably increased in transgenic Rdh10+ mice. The deletion of RDH10 in cones does not affect the overall number of cone cells or their function, and cone dark adaptation in vivo is unaffected by cone-specific deletion of RDH10 [Xue 2017]; generation of mice lacking RDH10 either in cone photoreceptors, Müller cells, or the entire retina. In vivo electroretinography and transretinal recordings reveal normal cone photoresponses in all RDH10-deficient mouse lines. Notably, their cone-driven dark adaptation both in vivo and in isolated retina is unaffected, indicating that RDH10 is not required for the function of the retina visual cycle. Generation of transgenic mice expressing RDH10 ectopically in rod cells. Rod dark adaptation is unaffected by the expression of RDH10 and transgenic rods are unable to use cis-retinol for pigment regeneration. Lack of phenotype of mice lacking RDH10 in the entire retina [Xue 2017]
Variants in Mus musculus: generation and analysis of RGR knockout mouse microsomes [Morshedian 2019]
pH optimum in Mus musculus: 7.4 (assay at) [Chen 2012]
Temperature optimum in Mus musculus: 37 °C (assay at) [Chen 2012]; 37 °C (in vivo assay at) [Morshedian 2019]
Cloning in Mus musculus: cloned as a gene regulated by the transcription factor sterol regulatory element binding proteins and previously named SCALD for short chain aldehyde reductase [Kasus-Jacobi 2005]; expression in HeLa cell and 293T cell [Keller 2007]; expression in CHO-K1 cells [Lei 2003]; stable transfection of HEK-293 cells [Marchette 2010]; expressed in COS-7 cells [Jiang 2013]; gene rdh11, quantitative enzyme expression analysis [Belyaeva 2018]; gene Rdh10, recombinant enzyme expression in HEK-293T cells, coexpression with with bovine RGR [Morshedian 2019]
Application in Mus musculus: pharmacology (enzyme RDH8 is a therapeutic target for controlling bis-retinoid A2E cytotoxicity) [Boyer 2021]
Names used in Mus musculus: photoreceptor-specific retinol dehydrogenase [Maeda 2005]; prRDH [Maeda 2005]; mouse RDH11 [Kasus-Jacobi 2005]; mRDH11 [Kasus-Jacobi 2005]; RDH12 [Maeda 2006, Kanan 2008, Maeda 2007, Chen 2012, Sarkar 2019]; Retinol dehydrogenase [Maeda 2006]; RDH11 [Kanan 2008, Belyaeva 2018]; short-chain dehydrogenase/reductase RRD [Lei 2003]; retinoid dehydrogenase/reductase [Chen 2012]; RDH13 [Wang 2012]; retinol dehydrogenase 13 [Wang 2012]; DHRS3 [Adams 2014]; RDH10 [Obrochta 2015, Arregi 2016, Jiang 2013, Belyaeva 2019, Friedl 2019, Xue 2017, Morshedian 2019]; retinol dehydrogenase-10 [Arregi 2016, Morshedian 2019]; retinol dehydrogenase 10 [Jiang 2013, Belyaeva 2019, Friedl 2019, Xue 2017]; RDH8 [Kolesnikov 2015, Boyer 2021]; retinol dehydrogenase 8 [Kolesnikov 2015, Boyer 2021]; SDR16C4 [Belyaeva 2019]; retinol dehydrogenase 12 [Sarkar 2019]; RDH8 (gen ename) [Boyer 2021]; retinaldehyde reductase [Belyaeva 2018]; retinol dehydrogenase 11 [Belyaeva 2018]

References:
[Maeda 2005] Maeda, A.; Maeda, T.; Imanishi, Y.; Kuksa, V.; Alekseev, A.; Bronson, J.D.; Zhang, H.; Zhu, L.; Sun, W.; Saperstein, D.A.; Rieke, F.; Baehr, W.; Palczewski, K. Role of photoreceptor-specific retinol dehydrogenase in the retinoid cycle in vivo (2005), J. Biol. Chem., 280, 18822-18832.
[Kasus-Jacobi 2005] Kasus-Jacobi, A.; Ou, J.; Birch, D.G.; Locke, K.G.; Shelton, J.M.; Richardson, J.A.; Murphy, A.J.; Valenzuela, D.M.; Yancopoulos, G.D.; Edwards, A.O. Functional characterization of mouse RDH11 as a retinol dehydrogenase involved in dark adaptation in vivo (2005), J. Biol. Chem., 280, 20413-20420.
[Maeda 2006] Maeda, A.; Maeda, T.; Imanishi, Y.; Sun, W.; Jastrzebska, B.; Hatala, D.A.; Winkens, H.J.; Hofmann, K.P.; Janssen, J.J.; Baehr, W.; Driessen, C.A.; Palczewski, K. Retinol dehydrogenase (RDH12) protects photoreceptors from light-induced degeneration in mice (2006), J. Biol. Chem., 49, 37697-37704.
[Kanan 2008] Kanan, Y.; Wicker, L.D.; Al-Ubaidi, M.R.; Mandal, N.A.; Kasus-Jacobi, A. Retinol dehydrogenases RDH11 and RDH12 in the mouse retina: expression levels during development and regulation by oxidative stress (2008), Invest. Ophthalmol. Vis. Sci., 49, 1071-1078.
[Keller 2007] Keller, B.; Adamski, J. RDH12, a retinol dehydrogenase causing Lebers congenital amaurosis, is also involved in steroid metabolism (2007), J. Steroid Biochem. Mol. Biol., 104, 190-194.
[Maeda 2007] Maeda, A.; Maeda, T.; Sun, W.; Zhang, H.; Baehr, W.; Palczewski, K. Redundant and unique roles of retinol dehydrogenases in the mouse retina (2007), Proc. Natl. Acad. Sci. USA, 104, 19565-19570.
[Lei 2003] Lei, Z.; Chen, W.; Zhang, M.; Napoli, J.L. Reduction of all-trans-retinal in the mouse liver peroxisome fraction by the short-chain dehydrogenase/reductase RRD: induction by the PPAR alpha ligand clofibrate (2003), Biochemistry, 42, 4190-4196.
[Marchette 2010] Marchette, L.D.; Thompson, D.A.; Kravtsova, M.; Ngansop, T.N.; Mandal, M.N.; Kasus-Jacobi, A. Retinol dehydrogenase 12 detoxifies 4-hydroxynonenal in photoreceptor cells (2010), Free Radic. Biol. Med., 48, 16-25.
[Chen 2012] Chen, C.; Thompson, D.A.; Koutalos, Y. Reduction of all-trans-retinal in vertebrate rod photoreceptors requires the combined action of RDH8 and RDH12 (2012), J. Biol. Chem., 287, 24662-24670.
[Wang 2012] Wang, H.; Cui, X.; Gu, Q.; Chen, Y.; Zhou, J.; Kuang, Y.; Wang, Z.; Xu, X. Retinol dehydrogenase 13 protects the mouse retina from acute light damage (2012), Mol. Vis., 18, 1021-1030.
[Adams 2014] Adams, M.K.; Belyaeva, O.V.; Wu, L.; Kedishvili, N.Y. The retinaldehyde reductase activity of DHRS3 is reciprocally activated by retinol dehydrogenase 10 to control retinoid homeostasis (2014), J. Biol. Chem., 289, 14868-14880.
[Obrochta 2015] Obrochta, K.M.; Krois, C.R.; Campos, B.; Napoli, J.L. Insulin regulates retinol dehydrogenase expression and all-trans-retinoic acid biosynthesis through FoxO1 (2015), J. Biol. Chem., 290, 7259-7268.
[Arregi 2016] Arregi, I.; Climent, M.; Iliev, D.; Strasser, J.; Gouignard, N.; Johansson, J.K.; Singh, T.; Mazur, M.; Semb, H.; Artner, I.; Minichiello, L.; Pera, E.M. Retinol dehydrogenase-10 regulates pancreas organogenesis and endocrine cell differentiation via paracrine retinoic acid signaling (2016), Endocrinology, 157, 4615-4631.
[Jiang 2013] Jiang, W.; Napoli, J. The retinol dehydrogenase Rdh10 localizes to lipid droplets during acyl ester biosynthesis (2013), J. Biol. Chem., 288, 589-597.
[Kolesnikov 2015] Kolesnikov, A.V.; Maeda, A.; Tang, P.H.; Imanishi, Y.; Palczewski, K.; Kefalov, V.J. Retinol dehydrogenase 8 and ATP-binding cassette transporter 4 modulate dark adaptation of M-cones in mammalian retina (2015), J. Physiol., 593, 4923-4941.
[Belyaeva 2019] Belyaeva, O.V.; Adams, M.K.; Popov, K.M.; Kedishvili, N.Y. Generation of retinaldehyde for retinoic acid biosynthesis (2019), Biomolecules, 10, 5 .
[Friedl 2019] Friedl, R.M.; Raja, S.; Metzler, M.A.; Patel, N.D.; Brittian, K.R.; Jones, S.P.; Sandell, L.L. RDH10 function is necessary for spontaneous fetal mouth movement that facilitates palate shelf elevation (2019), Dis. Model. Mech., 12, dmm039073 .
[Sarkar 2019] Sarkar, H.; Moosajee, M. Retinol dehydrogenase 12 (RDH12) Role in vision, retinal disease and future perspectives (2019), Exp. Eye Res., 188, 107793 .
[Boyer 2021] Boyer, N.P.; Thompson, D.A.; Koutalos, Y. Relative contributions of all-trans and 11-cis retinal to formation of lipofuscin and A2E accumulating in mouse retinal pigment epithelium (2021), Invest. Ophthalmol. Vis. Sci., 62, 1 .
[Belyaeva 2018] Belyaeva, O.V.; Wu, L.; Shmarakov, I.; Nelson, P.S.; Kedishvili, N.Y. Retinol dehydrogenase 11 is essential for the maintenance of retinol homeostasis in liver and testis in mice (2018), J. Biol. Chem., 293, 6996-7007 .
[Xue 2017] Xue, Y.; Sato, S.; Razafsky, D.; Sahu, B.; Shen, S.Q.; Potter, C.; Sandell, L.L.; Corbo, J.C.; Palczewski, K.; Maeda, A.; Hodzic, D.; Kefalov, V.J. The role of retinol dehydrogenase 10 in the cone visual cycle (2017), Sci. Rep., 7, 2390 .
[Morshedian 2019] Morshedian, A.; Kaylor, J.J.; Ng, S.Y.; Tsan, A.; Frederiksen, R.; Xu, T.; Yuan, L.; Sampath, A.P.; Radu, R.A.; Fain, G.L.; Travis, G.H. Light-driven regeneration of cone visual pigments through a mechanism involving RGR opsin in Mueller glial cells (2019), Neuron, 102, 1172-1183.e5 .